Organism: Homo sapiens
Source: DisGeNet, disease

Members (99):
ABAT, ABCC2, ACAT1, ACHE, ADORA2A, ADRA1B, AGT, ALAD, ALPL, APEX1, APOE, ATP7A, BCHE, BDNF, CAT, CCK, CDKL5, CHAT, CHRM1, CHRNA3, CHRNA4, CHRNA5, CHRNA7, CHRNB4, CLU, CNNM2, CNR1, CRH, CYP11A1, DRD1, DRD2, DRD3, FAAH, FGF2, FOS, FOXG1, GABRA5, GAD2, GAMT, GHRL, GNB3, GRIK1, HCN1, HTR1A, HTR1B, IDH2, IFNB1, IL1B, IL6, IMPA1
INS, KCNA2, KCNJ11, KCNQ2, LEP, LETM1, MECP2, MIB1, MPDZ, MT3, NGF, NGFR, NOS1, NOS2, NPY, NRP2, OPRK1, OPRM1, OXT, PAM, PDYN, PIGM, PLPPR1, PNKP, POLG, POMC, PRKCD, PTGS2, PVALB, RBFOX1, REST, SIGMAR1, SLC12A5, SLC17A7, SLC1A1, SLC2A1, SLC30A1, SLC6A1, SLC6A2, SLC8A1, SLC8A3, SOD2, SST, SSTR2, SYN2, TCF4, TRH, TSC1, TSC2

Category: Gustatory seizure